Organism: Mus musculus

Ligands in cell-cell communication lists:
1. F2 (Prothrombin): listed by Ding 2016
2. Pros1 (Vitamin K-dependent protein S): listed by Ding 2016
3. Vwf (von Willebrand factor): listed by Ding 2016

Receptor: F8
Protein name: Coagulation factor VIII